PRKD1 (Homo sapiens): relations recorded in Comparative Toxicogenomics Database
This database curates links between chemicals and genes. Its gene-to-gene pairs are inferred by rule, often only because both genes are linked to the same chemical, so the cited papers may not show a direct effect.

PRKD1 catalyses a step that precedes the step catalysed by PTH [PMID 15471852, 15891005]; VDR [PMID 15471852, 15883634, 16048257].
PRKD1 changes the state of ALG2 [PMID 15471852, 18997320]; ALOX5 [PMID 7577949, 15471852]; ALPP [PMID 15471852, 16815919]; ANXA5 [PMID 11578147, 15471852, 16076491]; AOC1 [PMID 12072962, 15471852]; BID [PMID 15471852, 19284563]; CALM1 [PMID 15381065, 15471852, 15628869]; CAPN1 [PMID 15471852, 31398423]; CASR [PMID 15471852]; CDK5R1 [PMID 15471852, 18242949]; CP [PMID 15471852, 17242517]; F8 [PMID 11513607, 15471852]; GABBR1 [PMID 15471852, 15627515]; GABBR2 [PMID 15471852, 15627515]; GAST [PMID 9277405, 15471852]; IL1B [PMID 15471852, 21320518]; IL2 [PMID 15471852, 21320518]; ITGB1BP2 [PMID 15471852, 23184943]; ITIH1 [PMID 15471852, 16768462]; ITIH2 [PMID 15471852, 16768462]; MARCO [PMID 15471852, 18836211]; MGP [PMID 15471852, 18369157]; MMP2 [PMID 15471852, 22314268]; MMP9 [PMID 15471852, 22314268]; MYL1 [PMID 37963515].
PRKD1 changes the state of OCLN [PMID 11054866, 15471852]; PCDH19 [PMID 15471852, 18469813]; PPP1R12A [PMID 37963515]; PRL [PMID 6197504, 15471852]; PRLR [PMID 6197504, 15471852]; PTK2 [PMID 10640419, 11054866, 15471852, 29803841]; RYR1 [PMID 15381065, 15471852, 15628869]; S100A13 [PMID 15471852, 16766622]; S100A2 [PMID 15471852, 17239974]; S100A8 [PMID 15471852, 17050004]; S100A9 [PMID 15471852, 17050004]; SOD1 [PMID 15471852]; SUGT1 [PMID 15471852, 23184943]; TJP1 [PMID 11054866, 15471852]; TNFAIP6 [PMID 15471852, 16768462]; TNNC1 [PMID 15471852, 18212018]; UMOD [PMID 15471852, 35263610]; WNT5A [PMID 15471852, 24658506].
PRKD1 has its expression controlled by IL13 [PMID 37182445]; IL4 [PMID 37182445]; NOG [PMID 27188386].
PRKD1 is affected by (-)-epigallocatechin 3-gallate [PMID 22079256]; 17beta-estradiol [PMID 19484750, 31614463]; Aflatoxin B2 alpha [PMID 30157460]; Arsenic [PMID 25304211]; FR900359 [PMID 37730182]; Ingenol 3,20-dibenzoate [PMID 15707588]; Manganese [PMID 17175027]; N-methyl-N'-nitro-N-nitrosoguanidine [PMID 12634122]; Resveratrol [PMID 11008129, 23514766, 24832111]; Vanadium [PMID 19000753]; aflatoxin B1 [PMID 30157460]; all-trans-retinoic acid [PMID 16604517, 21934132]; aristolochic acid A [PMID 33212167]; benzo[a]pyrene [PMID 15894712, 20106945, 21632981, 27901495]; benzo[e]pyrene [PMID 30157460]; bisphenol A [PMID 31601247, 36232920]; butanal [PMID 26079696]; calcitriol [PMID 21592394]; cisplatin [PMID 27392435]; dibutylstannane [PMID 26228090]; dioxygen [PMID 17175027]; dorsomorphin [PMID 27188386]; doxorubicin [PMID 29803840]; entinostat [PMID 26272509, 27188386]; lipopolysaccharide [PMID 37182445].
PRKD1 is affected by malathion [PMID 32069766]; manganese(II) chloride [PMID 17175027]; methapyrilene [PMID 30157460]; methylmercury chloride [PMID 28001369]; perfluorooctane-1-sulfonic acid [PMID 36106993]; phorbol 13-acetate 12-myristate [PMID 9852137, 15380616, 16532021, 19124542, 21047949, 21189263 and 2 more]; potassium chromate [PMID 22079256]; quercetin [PMID 21632981]; silicon dioxide [PMID 25895662]; sunitinib [PMID 31533062]; testosterone [PMID 21592394]; tributylstannane [PMID 26228090]; urethane [PMID 28818685]; valproic acid [PMID 25979313, 29154799].